Kinetic measurements of one enzymatic reaction
Methanocaldococcus jannaschii: 2-phospho-L-lactate guanylyltransferase (EC 2.7.7.68), cofC (Q58297). Source: Identification and characterization of the 2-phospho-L-lactate guanylyltransferase involved in coenzyme F420 biosynthesis (PMID 18260642).
  - forward direction; rate law Sequential; recombinant; pH 7.5, 70 °C; kcat/Km((2S)-2-Phospholactate) 4e+04 M^-1 s^-1, Km(GTP) 5.6e-05 M, concentration(unknown compound) 0.00055 mg/ml, concentration((2S)-2-Phospholactate) 0.0001 to 0.0005 M, concentration(GTP) 2.5e-05 to 0.0002 M, Vmax 5e-05 mol s^-1 g^-1, Km((2S)-2-Phospholactate) 3.6e-05 M, kcat/Km(GTP) 2e+04 M^-1 s^-1
Methanocaldococcus jannaschii: 2-phospho-L-lactate guanylyltransferase (EC 2.7.7.68), cobY (Q58517). Source: Identification and characterization of the 2-phospho-L-lactate guanylyltransferase involved in coenzyme F420 biosynthesis (PMID 18260642).
  - forward direction; recombinant; pH 7.5, 70 °C; concentration((2S)-2-Phospholactate) 0.0001 to 0.0005 M, Km((2S)-2-Phospholactate) 0.006 M, concentration(unknown compound) 0.00055 mg/ml, Vmax 1.917e-06 mol s^-1 g^-1

Reaction: GTP + (2S)-2-Phospholactate <-> Diphosphate + (2S)-Lactyl-2-diphospho-5'-guanosine (SABIO-RK)